EC 1.14.19.42: palmitoyl-[glycerolipid] 7-desaturase (BRENDA)
Synonyms: 16:0DELTA7 desaturase, ADS3, FAD5, FAD5 desaturase, palmitoyl-monogalactosyldiacylglycerol DELTA7-desaturase
MetaCyc pathways: (7Z,10Z,13Z)-hexadecatrienoate biosynthesis; glycolipid desaturation

Protein:
- Brassica napus [Gacek 2016]
- ADS3 (Q949X0); Arabidopsis thaliana [Heilmann 2004a, Heilmann 2004b, Afitlhile 2015]
- ADS3 (Q949X0) (ecotype Columbia); Arabidopsis thaliana [Falcone 2004]

Natural substrates and products:
- 1-acyl-2-palmitoyl-[glycerolipid] + reduced ferredoxin [iron-sulfur] cluster + O2 + H+ -> 1-acyl-2-[(7Z)-hexadec-7-enoyl]-[glycerolipid] + oxidized ferredoxin [iron-sulfur] cluster + H2O; Arabidopsis thaliana [Heilmann 2004a, Falcone 2004, Heilmann 2004b]

Function:
- metabolism (interactive role in the regulation of seed fatty acid composition, involved in lipid metabolism, involved in accumulation of hexadeca 7,10,13-trienoic acid (16:3DELTA7,10,13), one of the most abundant fatty acids present in leaves interactive role in the regulation of seed fatty acid composition); Brassica napus [Gacek 2016]
- metabolism (the enzyme catalyzes the first step in the synthesis of 7,10,13-hexadecatrienoic acid in monogalactosyldiacylglycerol); Arabidopsis thaliana [Afitlhile 2015]

Expression:
- down-regulated (in non-acclimated toc132toc120+/- mutant plants, the FAD5 gene is repressed and this correlates with decreased levels of 7,10,13-hexadecatrienoic acid. In cold-acclimated mutant, the FAD5 gene is upregulated and there is a small increase in 16:3 levels relative to the non-acclimated mutant plants); Arabidopsis thaliana [Afitlhile 2015]
- up-regulated (in non-acclimated toc132toc120+/- mutant plants, the FAD5 gene is repressed and this correlates with decreased levels of 7,10,13-hexadecatrienoic acid. In cold-acclimated mutant, the FAD5 gene is upregulated and there is a small increase in 7,10,13-hexadecatrienoic acid levels relative to the non-acclimated mutant plants); Arabidopsis thaliana [Afitlhile 2015]

Localisation:
- chloroplast; Arabidopsis thaliana [Falcone 2004]
- plastid; Arabidopsis thaliana [Heilmann 2004a, Heilmann 2004b]

Source tissue:
- leaf; Arabidopsis thaliana, Brassica napus [Falcone 2004, Heilmann 2004b, Gacek 2016]
- seed; Brassica napus [Gacek 2016]

Cloning:
- coexpressed with cucumber monogalactosyldiacylglycerol synthase in Saccharomyces cerevisiae OLE1 strain; Arabidopsis thaliana [Heilmann 2004a]

Names used:
- 16:0DELTA7 desaturase; Arabidopsis thaliana [Heilmann 2004a]
- ADS3; Arabidopsis thaliana [Heilmann 2004a]
- FAD5; Arabidopsis thaliana, Brassica napus [Heilmann 2004a, Heilmann 2004b, Gacek 2016, Afitlhile 2015]
- FAD5 desaturase; Arabidopsis thaliana [Falcone 2004]
- palmitoyl-monogalactosyldiacylglycerol DELTA7-desaturase; Arabidopsis thaliana, Brassica napus [Heilmann 2004b, Gacek 2016]

References:
[Heilmann 2004a] Heilmann, I.; Pidkowich, M.S.; Girke, T.; Shanklin, J. Switching desaturase enzyme specificity by alternate subcellular targeting (2004), Proc. Natl. Acad. Sci. USA, 101, 10266-10271.
[Falcone 2004] Falcone, D.L.; Ogas, J.P.; Somerville, C.R. Regulation of membrane fatty acid composition by temperature in mutants of Arabidopsis with alterations in membrane lipid composition (2004), BMC Plant Biol., 4, 17.
[Heilmann 2004b] Heilmann, I.; Mekhedov, S.; King, B.; Browse, J.; Shanklin, J. Identification of the Arabidopsis palmitoyl-monogalactosyldiacylglycerol DELTA7-desaturase gene FAD5, and effects of plastidial retargeting of Arabidopsis desaturases on the fad5 mutant phenotype (2004), Plant Physiol., 136, 4237-4245.
[Gacek 2016] Gacek, K.; Bayer, P.E.; Bartkowiak-Broda, I.; Szala, L.; Bocianowski, J.; Edwards, D.; Batley, J. Genome-wide association study of genetic control of seed fatty acid biosynthesis in Brassica napus (2016), Front. Plant Sci., 7, 2062 .
[Afitlhile 2015] Afitlhile, M.; Duffield-Duncan, K.; Fry, M.; Workman, S.; Hum-Musser, S.; Hildebrand, D. The toc132toc120 heterozygote mutant of Arabidopsis thaliana accumulates reduced levels of hexadecatrienoic acid (2015), Plant Physiol. Biochem., 96, 426-435 .